Organism: Homo sapiens
Type: enzyme
EC: 2.7.11.1
Location: Cytoplasm (Probable)
General function: Involved in protein kinase activity
Specific function: Promotes apoptosis
Domains: Pkinase (PF00069)

Associated metabolites
Adenosine triphosphate; ADP

Gene Ontology
Function: binding; protein kinase activity; protein serine/threonine kinase activity; adenyl ribonucleotide binding; nucleoside binding; purine nucleoside binding; kinase activity; transferase activity, transferring phosphorus-containing groups; transferase activity; adenyl nucleotide binding; atp binding; catalytic activity
Process: metabolic process; protein amino acid phosphorylation; cellular metabolic process; phosphorylation; phosphate metabolic process; phosphorus metabolic process

References
PMID 14702039, PMID 15489334, PMID 12508121, PMID 17344846, PMID 10339433, PMID 10358032, PMID 15896315

Protein: Receptor-interacting serine/threonine-protein kinase 3 (gene RIPK3, UniProt Q9Y572, HMDBP01148, locus 14q11.2); also called RIP-3, RIP-like protein kinase 3, Receptor-interacting protein 3